Paper: PMC10031380
Pathway figure: Nanoparticles (NPs)-mediated systemic mRNA delivery to reverse trastuzumab resistance for effective breast cancer therapy
